Slc12a6: innate immunity interactions
Curated in InnateDB. Organism: Mus musculus.

- Slc12a6 interacts with Irf8 (physical association; Slc12a6 dna). chromatin immunoprecipitation array, macrophage, ascites, PMID 21731497